Reaction: succinyl-CoA:oxalate CoA-transferase
KEGG reaction R01559

Equation
Succinyl-CoA + Oxalate <=> Succinate + Oxalyl-CoA

Compounds
  Succinate (C00042, C4H6O4)
  Succinyl-CoA (C00091, C25H40N7O19P3S)
  Oxalate (C00209, C2H2O4)
  Oxalyl-CoA (C00313, C23H36N7O19P3S)

Substrate-product pairs
  Succinate / Succinyl-CoA (RC00014)
  Oxalate / Oxalyl-CoA (RC00179)

Pathways
  Glyoxylate and dicarboxylate metabolism (map00630)
  Metabolic pathways (map01100)

Enzymes
  oxalate CoA-transferase (EC 2.8.3.2)

Cross-references
  RHEA: 23591
